Organism: Homo sapiens

Regulation collected from pathway and interaction resources:
ATM (Serine-protein kinase ATM) acts on [this gene product] [SPIKE; PMID 17525332]
AR (Androgen receptor) regulates transcription of [this gene product] [HTRIdb; PMID 20610535]
FOXP3 (Forkhead box protein P3) regulates transcription of [this gene product] [HTRIdb; PMID 20554955]

Intercellular roles and location: cell surface, extracellular, intracellular, plasma membrane, plasma membrane transmembrane, transmembrane

Target: FAM171A1
Identifier: Q5VUB5
Protein name: Protein FAM171A1